MNXR99285: Beta oxidation of fatty acid

Reaction: NADH + acetyl-CoA + FADH2 + C12:2 fatty acyl-coa, derived from C18:2 = FAD + C14:2 fatty acyl-coa, derived from C18:2 + CoA + NAD(+) + H2O
Not balanced or not checked.

The same reaction in each source database:
- BiGG FAOXC142_5E_8Em (Beta oxidation of fatty acid): Acetyl-CoA + Flavin adenine dinucleotide reduced + H+ + Nicotinamide adenine dinucleotide - reduced + C12:2 fatty acyl-coa, derived from C18:2 = Coenzyme A + Flavin adenine dinucleotide oxidized + H2O H2O + Nicotinamide adenine dinucleotide + C14:2 fatty acyl-coa, derived from C18:2
